Caption: Reactions of HmbS and UroS. HmbS polymerizes porphobilinogen into hydroxymethylbilane, which auto-cyclizes to uroporphyrinogen I. If UroS is present, then hydroxymethylbilane is cyclized into uroporphyrinogen III, a reaction that involves the inversion of ringD. A, acetic acid; P, propionic acid.
Paper: Plasmodium falciparum hydroxymethylbilane synthase does not house any cosynthase activity within the haem biosynthetic pathway. Alan F. Scott, et al. Microbiology (Reading). 2021;167(10):001095. PMC8698207, F1
Pathway figure: Plasmodium falciparum hydroxymethylbilane synthase does not house any cosynthase activity within the haem biosynthetic pathway
